Organism: Saccharomyces cerevisiae S288C
Source: CYC2008 curated catalogue

Subunits:
1. POP1
2. POP3
3. POP4
4. POP5
5. POP6
6. POP7
7. POP8
8. RPP1
9. RPR2

Method: Affinity Capture-MS
References: PMID 9620854

Complex: nucleolar ribonuclease P complex